# Acvr1+Bmpr2
Organism: Mus musculus

Ligands in cell-cell communication lists:
Bmp5 (Bone morphogenetic protein 5): listed by CellChatDB v2, LIANA mouse consensus; BMP signalling; secreted signaling; KEGG: mmu04350; PMID 26893264
Bmp6 (Bone morphogenetic protein 6): listed by CellChatDB v2, LIANA mouse consensus; BMP signalling; secreted signaling; KEGG: mmu04350; PMID 26893264
Bmp7 (Bone morphogenetic protein 7): listed by CellChatDB v2, LIANA mouse consensus; BMP signalling; secreted signaling; KEGG: mmu04350; PMID 26893264
Bmp8a (Bone morphogenetic protein 8A): listed by CellChatDB v2, LIANA mouse consensus; BMP signalling; secreted signaling; KEGG: mmu04350; PMID 26893264
Bmp8b (Bone morphogenetic protein 8B): listed by CellChatDB v2; BMP signalling; secreted signaling; KEGG: mmu04350; PMID 26893264